Relations of Homo sapiens BPNT1 in HumanCyc, through Pathway Commons
The pairs below are inferred automatically from reactions and complexes. Any citations are for those, not for the pair itself.

BPNT1 catalyses a step that follows the step catalysed by CHST1 [PMID 9405439, 9639683, 10049591, 10224133]; CHST15 [PMID 10224133, 11572857]; GAL3ST1 [PMID 1330860, 8830034, 10224133]; SULT1A1 [PMID 6950087, 8126143, 8697101, 9034160, 9463486, 9566739 and 12 more]; SULT1A2 [PMID 447677, 8697101, 9566739, 9852044, 10224133, 11154739 and 4 more]; SULT1A3 [PMID 3860259, 6139755, 6770210, 6950087, 8126143, 9463486 and 12 more]; SULT1C3 [PMID 10224133]; SULT1E1 [PMID 1588921, 2268288, 6950087, 7678732, 7779757, 8126143 and 14 more]; SULT2A1 [PMID 1588921, 2268288, 6950087, 7589785, 7678732, 7779757 and 19 more]; SULT2B1 [PMID 2268288, 8185618, 9799594, 10224133, 11416019, 11457664 and 3 more]; TPST1 [PMID 9501187, 10224133]; TPST2 [PMID 10224133].
BPNT1 catalyses a step that precedes the step catalysed by AK1 [PMID 10224133]; AK2 [PMID 5484814, 6182143, 10224133]; AK3 [PMID 10224133]; AK4 [PMID 10224133]; AK5 [PMID 9434148, 10215863, 10224133]; AK7 [PMID 10224133]; AK8 [PMID 10224133]; AMPD1 [PMID 1400401, 1429593, 2345176, 9857047, 10224133]; AMPD2 [PMID 1400401, 1429593, 2345176, 7646062, 9857047, 10224133 and 1 more]; AMPD3 [PMID 1400401, 1429593, 2345176, 9857047, 10224133]; NT5C1A [PMID 8967393, 10224133, 11133996]; NT5C1B [PMID 10224133, 11690631, 12750059]; NT5C2 [PMID 10224133, 11133996]; NT5C3A [PMID 10224133]; NT5E [PMID 10224133].
BPNT1 controls consumption of adenosine 3',5'-bismonophosphate(4-) [PMID 10224133].
BPNT1 controls production of adenosine 5'-monophosphate(2-) [PMID 10224133].